triacsin C
Mus musculus, Comparative Toxicogenomics Database, MeSH C034613

Triacsin C results in increased expression of mRNA:
- Ucp3 (PMID 11056218)

Interactions in context:
- triacsin C inhibits the reaction [Isoproterenol results in increased phosphorylation of ACACA protein] (PMID 18390901)
- triacsin C inhibits the reaction [Isoproterenol results in increased phosphorylation of and results in increased activity of PRKAA1 protein] (PMID 18390901)
